Calcineurin
Type: complex
Organism: Homo sapiens
Identifier: SIGNOR-C155
Members: PPP3R1, PPP3CA

Curated causal relations that act on it:
1. IGF1 (Insulin-like growth factor 1) up-regulates Calcineurin (complex) (indirect).
  Evidence (PMID 10448861; Mus musculus): Treatment with igf-1 or insulin and dexamethasone mobilizes intracellular calcium, activates the ca2+/calmodulin-dependent phosphatase calcineurin, and induces the nuclear translocation of the transcription factor nf-atc1.
2. CALM1 (Calmodulin-1) up-regulates Calcineurin (complex) by binding.
  Evidence (PMID 11796223; Homo sapiens): Calcium-bound calmodulin associates with calcineurin (cn), releasing the phosphatase from the repressive effects on an autoinhibitory domain.
3. CALM2 (Calmodulin-2) up-regulates Calcineurin (complex) by binding.
  Evidence (PMID 11796223; Homo sapiens): Calcium-bound calmodulin associates with calcineurin (cn), releasing the phosphatase from the repressive effects on an autoinhibitory domain.
4. CALM3 (Calmodulin-3) up-regulates Calcineurin (complex) by binding.
  Evidence (PMID 11796223; Homo sapiens): Calcium-bound calmodulin associates with calcineurin (cn), releasing the phosphatase from the repressive effects on an autoinhibitory domain.
5. calcium(2+) (small molecule) up-regulates the activity of Calcineurin (complex) by chemical activation.
  Evidence (PMID 21880741; Homo sapiens): Except for nfat5, nfatc1c4 are activated upon a rise in intracellular ca2+, which stimulates the serine/threonine phosphatase activity of calcineurin the ca2+-calcineurin signal is the most important signal for regulating nfat activation, but the signal that leads to ca2+ influx during neural tube differentiation is still unclear.
6. calcium(2+) (small molecule) up-regulates Calcineurin (complex) by chemical activation.
  Evidence (PMID 22944199; Homo sapiens): Non-canonical Wnt/Ca2+ pathway has also been implicated in multiple functions including cell adhesion and cell movements during gastrulation. In this signaling cascade, binding of Wnt to the Fzd receptor leads to the release of intracellular Ca2+, a process which is mediated through heterotrimeric G proteins, PLC (phospholipase C) and CamKII (calcium-calmodulin-dependent kinae II) as well as PKC (protein kinase C). The increased intracellular Ca2+ concentration also activates the calcineurin phosphatase, leading to activation of the transcription factor NFAT (nuclear factor of activated T cell).
7. RCAN1 (Calcipressin-1) down-regulates the activity of Calcineurin (complex) by binding.
  Evidence (PMID 12554096; Homo sapiens): MCIP proteins can bind to and inhibit calcineurin, a calcium/calmodulin-regulated serine/threonine protein phosphatase that is activated during cardiac hypertrophy and failure
8. cyclosporin A (chemical) down-regulates Calcineurin (complex) by chemical inhibition.
  Evidence (PMID 15276472; Homo sapiens): Calcineurin catalytic activity is inhibited by the immunosuppressive drugs cyclosporine and fk506 through complexes with immunophilin proteins.
  Evidence (PMID 15829723; Rattus norvegicus, skeletal muscle): On one hand, inhibition of calcineurin with cyclosporin A (CsA) significantly reduced the growth of both the slow/type I soleus muscle and fast/type II plantaris muscle in normal, ambulatory rats
9. tacrolimus (anhydrous) (chemical) down-regulates Calcineurin (complex) by chemical inhibition.
  Evidence (PMID 15276472; Homo sapiens): Calcineurin catalytic activity is inhibited by the immunosuppressive drugs cyclosporine and fk506 through complexes with immunophilin proteins.
10. PPP3CA (Protein phosphatase 3 catalytic subunit alpha) is a component of Calcineurin (complex).
  Evidence (PMID 14623295; Homo sapiens): Calcineurin is a heterodimer consisting of a catalytic subunit with a molecular mass of about 59 kDa (calcienurin A or CNA) and a regulatory subunit with a molecular mass of 19 kDa (calcineurin B or CNB).
11. PPP3R1 (Calcineurin subunit B type 1) is a component of Calcineurin (complex).
  Evidence (PMID 14623295; Homo sapiens): Calcineurin is a heterodimer consisting of a catalytic subunit with a molecular mass of about 59 kDa (calcienurin A or CNA) and a regulatory subunit with a molecular mass of 19 kDa (calcineurin B or CNB).